Decreased, Viable Offspring
Key event 2147, AOP-Wiki

Level of organisation: Individual
Component: process sexual reproduction (GO:0019953), action decreased
Component: process viable offspring quantity (VT:1000181), action decreased
Upstream events: Impaired, Spermatogenesis
Downstream events: Decrease, Population growth rate
Taxa (evidence): Murinae gen. sp. (high)
Life stages: Adult, reproductively mature (high), Adult (high)
Sex: Unspecific

Part of:
- PPARalpha Agonism Leading to Decreased Viable Offspring via Decreased 11-Ketotestosterone (AOP 323, as adverse outcome)
- Essential element imbalance leads to reproductive failure via oxidative stress (AOP 521, as adverse outcome)

How it works:
The production of viable offspring in sexual reproduction is through fertilization of oocytes that then develop into offspring. Producing viable offspring is dependent on multiple factors, including but not limited to, oocyte maturation and ovulation, spermatogenesis and sperm production, successful fertilization of oocytes, development including successful organogenesis, and adequate nutrition.

How it is measured or detected:
Effects on the production of viable offspring is measured or detected through the ability (or inability) of reproductively mature organisms to produce offspring, number of offspring produced (per pair, individual, or population), and/or percent of fertilized, viable embryos.

Taxonomic applicability:
Taxonomic applicability: Decrease in viable offspring may have relevance for species with sexual reproduction, including fish, mammals, amphibians, reptiles, birds, and invertebrates.
Life stage applicability: Decrease in viable offspring is relevant for reproductively mature individuals.
Sex applicability: Decrease in viable offspring can be measured for both males and females.
In vivo data is used to support these domains.